Text mining of the figure suggests these Homo sapiens genes: MAL, CIT, THRA, GLA

Caption: Metabolic map of the l‐methionine synthesis pathway of E. coli DM2853 with the intracellular and extracellular metabolite concentration during cultivation measured by LC‐MS/MS. Vertical dotted line in the graphs indicates the depletion of glucose. Black arrows depict wild type enzymatic reaction. Thick red arrows depict engineered enzymatic reaction of E. coli DM2853. Dotted arrow indicates more than one enzymatic reaction. Red cross indicates knockout. Values represent arithmetic mean with standard error of biological triplicates. 2‐OXO, 2‑oxoglutarate; 3‑PG, 3‑phosphoglycerate; ACET, acetate; APS, adenosine phosphosulfate; Asp, l‐aspartate; CIT, citrate; Cys, l‑cysteine; Cysta, l‐cystathionine; FUM, fumarate; Glu, l‑glutamate; Gly, l‐glycine; GSH, reduced glutathione; GSSG, oxidized glutathione; HCN, hydrogen cyanide; HCys, l‐homocysteine; HLan, l‑homolanthionine; HSCN, thiocyanate; HSer, l‐homoserine; ICIT, isocitrate; Ile, l‐isoleucine; Leu, l‐leucine; Lys, l‑lysine; MAL, malate; Met, l‐methionine; MTA, methylthioadenosine; MTHF, 5‐methyltetrahydrofolate; NAcMet, N‐acetyl‐l‐methionine; OAA, oxaloacetate; OAcSer, O‐acetyl‐l‐serine; OSHS, O‑succinyl‐l‐homoserine; PAPS, phosphoadenosine phosphosulfate; PEP, phosphoenolpyruvate; PYR, pyruvate; SAH, S‐adenosyl‐l‐homocysteine; SAM, S‐adenosyl‐l‐methionine; Ser, l‐serine; SSC, S‐sulfo‐l‐cysteine; SUCC, succinat; SUCC‐CoA, succinyl‐coenzyme A; THF, Tetrahydrofolate; Thr, l‐threonine; Val, l‐valine, pykAF encoding pyruvate kinase I+II, pyc encoding pyruvate carboxylase, metA encoding homoserine O‐succinyltransferase, metB encoding O‐succinylhomoserine lyase, metC encoding cystathionine β‐lyase, metH encoding cobalamin‐dependent methionine synthase, metK encoding methionine adenosyltransferase, aspC encoding aspartate aminotransferase, thrA encoding aspartate kinase I, asd encoding aspartate‐semialdehyde dehydrogenase, serA encoding phosphoglycerate dehydrogenase, serC encoding phosphoserine aminotransferase, serB encoding phosphoserine phosphatase, cysE encoding serine acetyltransferase, cysK encoding cysteine synthase A, cysM encoding cysteine synthase B, cysDN encoding sulfate adenylyltransferase, cysC encoding adenylyl‐sulfate kinase, cysH encoding phosphoadenosine phosphosulfate reductase, cysIJ encoding sulfite reductase, pspE encoding thiosulfate sulfurtransferase, grxA encoding reduced glutaredoxin 1, glyA encoding serine hydroxymethyltransferase, gcvT encoding aminomethyltransferase, gcvH encoding glycine cleavage system H protein, gcvP encoding glycine decarboxylase, metF encoding 5,10‐methylenetetrahydrofolate reductase
Paper: Systemic intracellular analysis for balancing complex biosynthesis in a transcriptionally deregulated Escherichia coli
l‐Methionine producer. Claudia Harting, et al. Microb Biotechnol. 2024 Mar;17(3). PMC10963904, F2
Pathway figure: Metabolic map of the l‐methionine synthesis pathway of E
